DCLRE1A: pathway-derived functional interactions
Reactome functional interaction network. Organism: Homo sapiens.

- DCLRE1A is functionally linked, without direction, to [same complex, shared input] CENPS, CENPX, EME1, ERCC1, ERCC4, FAAP100, FAAP20, FAAP24, FAN1, FANCA, FANCB, FANCC, FANCD2, FANCE, FANCF, FANCG, FANCI, FANCL, FANCM, MUS81, RPS27A, SLX1A, SLX4, UBA52, UBB, UBC.
- DCLRE1A is inhibited by (-) [inhibition] USP1, WDR48.